XPO7 (exportin 7)
Signalling relations curated in SPIKE. Organism: Homo sapiens.

- Interacts with: BRF2 (Y2H) [PMID 17145710, 17353931]; RAN (Y2H) [PMID 17145710]; ILK (Y2H) [PMID 17145710]; TSC22D1 (Y2H) [PMID 17145710, 17353931]; GSTK1 (Y2H) [PMID 17145710, 17353931]; MAPK9 (IP) [PMID 16169070]; NUP153 (Y2H) [PMID 17145710]; IKBKG (Y2H) [PMID 14743216, 17145710]; SCYL1 (IP) [PMID 16713569]; PTP4A3 (Y2H) [PMID 17145710, 17353931]; DDX19B (IP) [PMID 16169070]; RAB5IF (Y2H) [PMID 17145710, 17353931]